DNAH2
Organism: Homo sapiens
Identifier: Q9P225
Protein name: Dynein axonemal heavy chain 2

Regulation collected from pathway and interaction resources:
FOXP3 (Forkhead box protein P3) regulates transcription of DNAH2 [HTRIdb; PMID 20554955]

Intercellular roles and location: intracellular